Dietary Fats (part 18 of 22)
Rattus norvegicus, Comparative Toxicogenomics Database, MeSH D004041

- Carbamazepine inhibits the reaction [Dietary Fats results in decreased negative regulation of organ growth], in Liver (PMID 35786680)
- Dietary Fats results in increased negative regulation of organ growth, in Kidney (PMID 34081941)
- Dietary Fats results in increased negative regulation of organ growth, in Liver (PMID 35786680)
- [Diethylnitrosamine co-treated with Dietary Fats] results in increased negative regulation of organ growth, in Liver (PMID 30298849)
- [Diethylnitrosamine co-treated with Dietary Fats] results in increased negative regulation of organ growth, in Kidney (PMID 30298849)
- 3,3',5',5,7-pentahydroflavanone inhibits the reaction [Dietary Fats results in increased negative regulation of superoxide dismutase activity], in Erythrocytes (PMID 30372826)
- aromadedrin inhibits the reaction [Dietary Fats results in increased negative regulation of superoxide dismutase activity], in Erythrocytes (PMID 30372826)
- aromadendrin 3-O-beta-D-glucopyranoside inhibits the reaction [Dietary Fats results in increased negative regulation of superoxide dismutase activity], in Erythrocytes (PMID 30372826)
- [bisphenol A co-treated with Dietary Fats] results in increased negative regulation of superoxide dismutase activity, in Blood, Serum (PMID 35945320)
- [Dietary Fats co-treated with Fructose] results in increased negative regulation of superoxide dismutase activity, in Liver (PMID 32547146)
- Dietary Fats results in increased negative regulation of superoxide dismutase activity, in Liver (PMID 30643537)
- Dietary Fats results in increased negative regulation of superoxide dismutase activity, in Erythrocytes (PMID 30372826)
- Dietary Fats results in increased negative regulation of superoxide dismutase activity, in Testis (PMID 32450208)
- kaempferol inhibits the reaction [Dietary Fats results in increased negative regulation of superoxide dismutase activity], in Erythrocytes (PMID 30372826)
- kukoamine B inhibits the reaction [[Dietary Fats co-treated with Fructose] results in increased negative regulation of superoxide dismutase activity], in Liver (PMID 32547146)
- naringenin-7-O-glucoside inhibits the reaction [Dietary Fats results in increased negative regulation of superoxide dismutase activity], in Erythrocytes (PMID 30372826)
- naringenin inhibits the reaction [Dietary Fats results in increased negative regulation of superoxide dismutase activity], in Erythrocytes (PMID 30372826)
- Orlistat inhibits the reaction [Dietary Fats results in increased negative regulation of superoxide dismutase activity], in Testis (PMID 32450208)
- Plant Extracts inhibits the reaction [Dietary Fats results in increased negative regulation of superoxide dismutase activity], in Liver (PMID 30643537)
- Plant Extracts inhibits the reaction [Dietary Fats results in increased negative regulation of superoxide dismutase activity], in Erythrocytes (PMID 30372826)
- Quercetin inhibits the reaction [Dietary Fats results in increased negative regulation of superoxide dismutase activity], in Erythrocytes (PMID 30372826)
- taxifolin analog inhibits the reaction [Dietary Fats results in increased negative regulation of superoxide dismutase activity], in Erythrocytes (PMID 30372826)
- Dietary Fats affects negative regulation of testosterone biosynthetic process, in Serum (PMID 23747427)
- Dietary Fats affects negative regulation of testosterone biosynthetic process, in Testis (PMID 23747427)
- [Dietary Fats co-treated with Sucrose] results in increased negative regulation of testosterone secretion, in Serum (PMID 30461321)
- Dietary Fats inhibits the reaction [Chlorpyrifos results in increased negative regulation of testosterone secretion], in Serum (PMID 31400786)
- gamma-sitosterol inhibits the reaction [[Dietary Fats co-treated with Sucrose] results in increased negative regulation of testosterone secretion], in Serum (PMID 30461321)
- Dietary Fats results in increased negative regulation of transferase activity, in Testis (PMID 32450208)
- Orlistat inhibits the reaction [Dietary Fats results in increased negative regulation of transferase activity], in Testis (PMID 32450208)
- Dietary Fats results in increased negative regulation of triglyceride catabolic process, in Intra-Abdominal Fat, Adipocytes, White (PMID 28572628)
- [Dietary Fats results in increased negative regulation of triglyceride catabolic process] which results in decreased abundance of Fatty Acids, Nonesterified, in Intra-Abdominal Fat, Adipocytes, White (PMID 28572628)
- [Dietary Fats results in increased negative regulation of triglyceride catabolic process] which results in decreased abundance of Glycerol, in Intra-Abdominal Fat, Adipocytes, White (PMID 28572628)
- Dietary Fats promotes the reaction [Sevoflurane results in increased neuron apoptotic process], in Neurons (PMID 35174938)
- [Dietary Fats co-treated with Streptozocin] results in increased neuron death, in Ganglia, Spinal (PMID 35702883)
- Dietary Fats promotes the reaction [Sevoflurane results in increased neuron death], in CA1 Region, Hippocampal (PMID 35174938)
- repaglinide affects the reaction [[Dietary Fats co-treated with Streptozocin] results in increased neuron death], in Ganglia, Spinal (PMID 35702883)
- repaglinide analog affects the reaction [[Dietary Fats co-treated with Streptozocin] results in increased neuron death], in Ganglia, Spinal (PMID 35702883)
- bisphenol A diglycidyl ether inhibits the reaction [caryophyllene inhibits the reaction [[Dietary Fats co-treated with Fructose] results in increased nitric oxide biosynthetic process]], in Aorta (PMID 30343038)
- caryophyllene inhibits the reaction [[Dietary Fats co-treated with Fructose] results in increased nitric oxide biosynthetic process], in Aorta (PMID 30343038)
- [Dietary Fats co-treated with Fructose] results in increased nitric oxide biosynthetic process, in Aorta (PMID 30343038)
- iodopravadoline inhibits the reaction [caryophyllene inhibits the reaction [[Dietary Fats co-treated with Fructose] results in increased nitric oxide biosynthetic process]], in Aorta (PMID 30343038)
- Pioglitazone inhibits the reaction [[Dietary Fats co-treated with Fructose] results in increased nitric oxide biosynthetic process], in Aorta (PMID 30343038)
- Atorvastatin inhibits the reaction [[Dietary Fats affects nitric oxide metabolic process] which results in increased abundance of Nitric Oxide], in Liver (PMID 32048413)
- [bisphenol A co-treated with Dietary Fats co-treated with Resveratrol] results in increased nitric oxide metabolic process, in Plasma (PMID 31489946)
- [[bisphenol A co-treated with Dietary Fats co-treated with Resveratrol] results in increased nitric oxide metabolic process] which results in increased abundance of N,N-dimethylarginine, in Plasma (PMID 31489946)
- [bisphenol A co-treated with Dietary Fats] results in increased nitric oxide metabolic process, in Plasma (PMID 31489946)
- [bisphenol A co-treated with Dietary Fats] results in increased nitric oxide metabolic process, in Urine (PMID 31489946)
- [[bisphenol A co-treated with Dietary Fats] results in increased nitric oxide metabolic process] which results in decreased abundance of Nitric Oxide, in Urine (PMID 31489946)
- [[bisphenol A co-treated with Dietary Fats] results in increased nitric oxide metabolic process] which results in increased abundance of N,N-dimethylarginine, in Plasma (PMID 31489946)
- [[bisphenol A co-treated with Dietary Fats] results in increased nitric oxide metabolic process] which results in increased abundance of symmetric dimethylarginine, in Plasma (PMID 31489946)
- Caffeine inhibits the reaction [[Dietary Fats affects nitric oxide metabolic process] which results in increased abundance of Nitrogen Oxides], in Liver (PMID 29249184)
- Dietary Fats affects nitric oxide metabolic process, in Liver (PMID 29249184, 32048413)
- [Dietary Fats affects nitric oxide metabolic process] which results in increased abundance of Nitric Oxide, in Liver (PMID 32048413)
- [Dietary Fats affects nitric oxide metabolic process] which results in increased abundance of Nitrogen Oxides, in Liver (PMID 29249184)
- [Dietary Fats co-treated with Sucrose] affects nitric oxide metabolic process, in Serum (PMID 39986364)
- [Dietary Fats co-treated with Sucrose] affects nitric oxide metabolic process, in Tissues (PMID 39986364)
- [[Dietary Fats co-treated with Sucrose] affects nitric oxide metabolic process] which results in decreased abundance of Nitric Oxide, in Serum (PMID 39986364)
- [[Dietary Fats co-treated with Sucrose] affects nitric oxide metabolic process] which results in decreased abundance of Nitric Oxide, in Tissues (PMID 39986364)
- Dietary Fats results in increased nitric oxide metabolic process, in Urine (PMID 31489946)
- [Dietary Fats results in increased nitric oxide metabolic process] which results in decreased abundance of Nitric Oxide, in Urine (PMID 31489946)
- gamma-sitosterol inhibits the reaction [[[Dietary Fats co-treated with Sucrose] affects nitric oxide metabolic process] which results in decreased abundance of Nitric Oxide], in Serum (PMID 39986364)
- gamma-sitosterol inhibits the reaction [[[Dietary Fats co-treated with Sucrose] affects nitric oxide metabolic process] which results in decreased abundance of Nitric Oxide], in Tissues (PMID 39986364)
- Metformin inhibits the reaction [[[Dietary Fats co-treated with Sucrose] affects nitric oxide metabolic process] which results in decreased abundance of Nitric Oxide], in Serum (PMID 39986364)
- Metformin inhibits the reaction [[[Dietary Fats co-treated with Sucrose] affects nitric oxide metabolic process] which results in decreased abundance of Nitric Oxide], in Tissues (PMID 39986364)
- Resveratrol inhibits the reaction [[bisphenol A co-treated with Dietary Fats] results in increased nitric oxide metabolic process], in Urine (PMID 31489946)
- Resveratrol inhibits the reaction [[[bisphenol A co-treated with Dietary Fats] results in increased nitric oxide metabolic process] which results in decreased abundance of Nitric Oxide], in Urine (PMID 31489946)
- Canagliflozin inhibits the reaction [[Streptozocin co-treated with Dietary Fats] results in increased norepinephrine biosynthetic process], in Brain (PMID 27566243)
- Metformin inhibits the reaction [[Streptozocin co-treated with Dietary Fats] results in increased norepinephrine biosynthetic process], in Brain (PMID 27566243)
- [Streptozocin co-treated with Dietary Fats] results in increased norepinephrine biosynthetic process, in Brain (PMID 27566243)
- Metformin inhibits the reaction [[[Streptozocin co-treated with Dietary Fats] affects norepinephrine metabolic process] which results in increased abundance of Norepinephrine], in Plasma (PMID 35085591)
- [Streptozocin co-treated with Dietary Fats] affects norepinephrine metabolic process, in Plasma (PMID 35085591)
- [[Streptozocin co-treated with Dietary Fats] affects norepinephrine metabolic process] which results in increased abundance of Norepinephrine, in Plasma (PMID 35085591)
- agomelatine inhibits the reaction [Dietary Fats results in decreased organic anion transport], in Kidney (PMID 34081941)
- agomelatine inhibits the reaction [[Dietary Fats results in decreased organic anion transport] which results in decreased uptake of estrone sulfate], in Kidney (PMID 34081941)
- Dietary Fats results in decreased organic anion transport, in Kidney (PMID 34081941)
- [Dietary Fats results in decreased organic anion transport] which results in decreased uptake of estrone sulfate, in Kidney (PMID 34081941)
- Vildagliptin inhibits the reaction [Dietary Fats results in decreased organic anion transport], in Kidney (PMID 34081941)
- Vildagliptin inhibits the reaction [[Dietary Fats results in decreased organic anion transport] which results in decreased uptake of estrone sulfate], in Kidney (PMID 34081941)
- Dietary Fats promotes the reaction [Ceruletide results in increased pancreatic amylase secretion], in Pancreas (PMID 26873426)
- Quercetin inhibits the reaction [Dietary Fats promotes the reaction [Ceruletide results in increased pancreatic amylase secretion]], in Plasma (PMID 26873426)
- Dietary Fats results in increased phospholipase C-activating serotonin receptor signaling pathway, in Brain Stem (PMID 19616088)
- [Dietary Fats co-treated with Sucrose] affects phospholipid metabolic process, in Serum (PMID 39986364)
- [[Dietary Fats co-treated with Sucrose] affects phospholipid metabolic process] which results in increased abundance of Phospholipids, in Serum (PMID 39986364)
- gamma-sitosterol inhibits the reaction [[[Dietary Fats co-treated with Sucrose] affects phospholipid metabolic process] which results in increased abundance of Phospholipids], in Serum (PMID 39986364)
- Metformin inhibits the reaction [[[Dietary Fats co-treated with Sucrose] affects phospholipid metabolic process] which results in increased abundance of Phospholipids], in Serum (PMID 39986364)
- Dietary Fats results in decreased positive regulation of adenylate cyclase-activating adrenergic receptor signaling pathway, in Cerebellum (PMID 20074626)
- Dietary Fats results in decreased positive regulation of adenylate cyclase-activating adrenergic receptor signaling pathway, in Heart (PMID 20074626)
- Dietary Fats inhibits the reaction [Colforsin results in increased positive regulation of adenylate cyclase activity], in Heart (PMID 20074626)
- Dietary Fats inhibits the reaction [Sodium Fluoride results in increased positive regulation of adenylate cyclase activity], in Heart (PMID 20074626)
- Carbamazepine inhibits the reaction [Dietary Fats results in decreased positive regulation of adipose tissue development], in Abdominal Fat (PMID 35786680)
- Carnitine inhibits the reaction [[Dietary Fats co-treated with Fructose] results in increased positive regulation of adipose tissue development], in Intra-Abdominal Fat (PMID 30256492)
- Dichlorodiphenyl Dichloroethylene promotes the reaction [Dietary Fats results in increased positive regulation of adipose tissue development], in Intra-Abdominal Fat (PMID 31022254)
- [Dietary Fats co-treated with Fructose] results in increased positive regulation of adipose tissue development, in Intra-Abdominal Fat (PMID 30256492)
- Dietary Fats results in increased positive regulation of adipose tissue development, in Subcutaneous Fat (PMID 24450870, 27171397)
- Dietary Fats results in increased positive regulation of adipose tissue development, in Testis, Adipose Tissue, White (PMID 28300557)
- Dietary Fats results in increased positive regulation of adipose tissue development, in Intra-Abdominal Fat (PMID 24450870, 28300557, 28572628)
- Dietary Fats results in increased positive regulation of adipose tissue development, in Adipose Tissue, Brown (PMID 28300557)
- Dietary Fats results in increased positive regulation of adipose tissue development, in Adipose Tissue, White (PMID 23038630)
- Dietary Fats results in increased positive regulation of adipose tissue development, in Abdominal Fat (PMID 35786680)
- [Dietary Fats results in increased susceptibility to Dichlorodiphenyl Dichloroethylene] which results in increased positive regulation of adipose tissue development, in Intra-Abdominal Fat (PMID 31022254)
- [Diethylnitrosamine co-treated with Dietary Fats] results in increased positive regulation of adipose tissue development, in Adipose Tissue (PMID 30298849)
- Fatty Acids, Omega-3 inhibits the reaction [[Dietary Fats co-treated with Fructose] results in increased positive regulation of adipose tissue development], in Intra-Abdominal Fat (PMID 30256492)
- Metformin inhibits the reaction [[Dietary Fats co-treated with Fructose] results in increased positive regulation of adipose tissue development], in Intra-Abdominal Fat (PMID 30256492)
- Dietary Fats affects positive regulation of apoptotic process, in Spermatozoa (PMID 23747427)
- Dietary Fats results in increased positive regulation of apoptotic process, in Kidney (PMID 34081941)
- Dietary Fats results in increased positive regulation of apoptotic process, in Kidney Glomerulus (PMID 27551045)
- Dietary Fats results in increased positive regulation of apoptotic process, in Intra-Abdominal Fat, Adipocytes, White (PMID 28572628)
- Metformin inhibits the reaction [Dietary Fats results in increased positive regulation of apoptotic process], in Kidney Glomerulus (PMID 27551045)
- Vildagliptin inhibits the reaction [Dietary Fats results in increased positive regulation of apoptotic process], in Kidney (PMID 34081941)
- [Dietary Fats co-treated with Streptozocin co-treated with Carbamazepine] results in increased positive regulation of autophagosome assembly, in Liver (PMID 35786680)
- Dietary Fats results in increased positive regulation of blood coagulation, in Blood (PMID 24640158)
- prolyl-glycyl-prolyl-leucine inhibits the reaction [Dietary Fats results in increased positive regulation of blood coagulation], in Blood (PMID 24640158)
- cobaltiprotoporphyrin inhibits the reaction [Dietary Fats results in increased positive regulation of blood pressure], in Cardiovascular System (PMID 22193921)
- Dietary Fats results in increased positive regulation of blood pressure, in Cardiovascular System (PMID 22193921)
- stannous mesoporphyrin inhibits the reaction [cobaltiprotoporphyrin inhibits the reaction [Dietary Fats results in increased positive regulation of blood pressure]], in Cardiovascular System (PMID 22193921)
- Dietary Fats results in increased positive regulation of cell growth, in Intra-Abdominal Fat, Adipocytes, White (PMID 28572628)
- Atorvastatin inhibits the reaction [Dietary Fats results in increased positive regulation of cell size], in Adipose Tissue, White (PMID 39577827)
- Dietary Fats results in increased positive regulation of cell size, in Adipose Tissue, White (PMID 39577827)
- epigallocatechin gallate analog inhibits the reaction [Dietary Fats results in increased positive regulation of cell size], in Adipose Tissue, White (PMID 39577827)
- oligochitosan analog inhibits the reaction [Dietary Fats results in increased positive regulation of cell size], in Adipose Tissue, White (PMID 39577827)
- oligochitosan inhibits the reaction [Dietary Fats results in increased positive regulation of cell size], in Adipose Tissue, White (PMID 39577827)
- cobaltiprotoporphyrin inhibits the reaction [Dietary Fats results in increased positive regulation of cellular extravasation], in Kidney Glomerulus (PMID 25959017)
- Dietary Fats results in increased positive regulation of cellular extravasation, in Kidney Glomerulus (PMID 25959017)
- Dietary Fats results in increased positive regulation of cell volume, in Hepatocytes (PMID 39536891)
- Diosgenin inhibits the reaction [Dietary Fats results in increased positive regulation of cell volume], in Hepatocytes (PMID 39536891)
- Simvastatin inhibits the reaction [Dietary Fats results in increased positive regulation of cell volume], in Hepatocytes (PMID 39536891)
- [Diethylhexyl Phthalate co-treated with Dietary Fats] results in increased positive regulation of cholesterol biosynthetic process, in Adipose Tissue (PMID 31732953)
- [Diethylhexyl Phthalate co-treated with Dietary Fats] results in increased positive regulation of cholesterol biosynthetic process, in Blood, Serum (PMID 31262386)
- Dietary Fats results in increased positive regulation of collagen biosynthetic process, in Aorta, Thoracic (PMID 28946194)
- esculetin inhibits the reaction [Dietary Fats results in increased positive regulation of collagen biosynthetic process], in Aorta, Thoracic (PMID 28946194)
- esculetin inhibits the reaction [[Streptozocin co-treated with Dietary Fats] results in increased positive regulation of collagen biosynthetic process], in Aorta, Thoracic (PMID 28946194)
- [Streptozocin co-treated with Dietary Fats] results in increased positive regulation of collagen biosynthetic process, in Aorta, Thoracic (PMID 28946194)
- [[Dietary Fats co-treated with Fructose] results in increased positive regulation of cytokine production involved in inflammatory response] which results in increased expression of and results in increased secretion of IL1B protein, in Serum (PMID 32547146)
- [[Dietary Fats co-treated with Fructose] results in increased positive regulation of cytokine production involved in inflammatory response] which results in increased expression of and results in increased secretion of IL6 protein, in Serum (PMID 32547146)
- [[Dietary Fats co-treated with Fructose] results in increased positive regulation of cytokine production involved in inflammatory response] which results in increased expression of and results in increased secretion of TNF protein, in Serum (PMID 32547146)
- kukoamine B inhibits the reaction [[[Dietary Fats co-treated with Fructose] results in increased positive regulation of cytokine production involved in inflammatory response] which results in increased expression of and results in increased secretion of IL1B protein], in Serum (PMID 32547146)
- kukoamine B inhibits the reaction [[[Dietary Fats co-treated with Fructose] results in increased positive regulation of cytokine production involved in inflammatory response] which results in increased expression of and results in increased secretion of IL6 protein], in Serum (PMID 32547146)
- kukoamine B inhibits the reaction [[[Dietary Fats co-treated with Fructose] results in increased positive regulation of cytokine production involved in inflammatory response] which results in increased expression of and results in increased secretion of TNF protein], in Serum (PMID 32547146)
- Dietary Fats results in increased positive regulation of eating behavior (PMID 23038630)
- Dichlorodiphenyl Dichloroethylene promotes the reaction [Dietary Fats results in increased positive regulation of fatty acid beta-oxidation], in Mitochondria, Liver (PMID 31022254)
- Dietary Fats promotes the reaction [Valproic Acid results in decreased positive regulation of fatty acid beta-oxidation], in Liver (PMID 24442146)
- Dietary Fats results in increased positive regulation of fatty acid beta-oxidation, in Mitochondria, Liver (PMID 31022254)
- [Dietary Fats co-treated with Sucrose] results in increased positive regulation of fatty acid biosynthetic process, in Serum (PMID 30461321)
- gamma-sitosterol inhibits the reaction [[Dietary Fats co-treated with Sucrose] results in increased positive regulation of fatty acid biosynthetic process], in Serum (PMID 30461321)
- bisacurone inhibits the reaction [[Dietary Sugars co-treated with Dietary Fats co-treated with Streptozocin] results in increased positive regulation of feeding behavior] (PMID 36510688)
- chebulagic acid inhibits the reaction [[Dietary Fats co-treated with Streptozocin] results in increased positive regulation of feeding behavior] (PMID 34470562)
- [Dietary Fats co-treated with Streptozocin] results in increased positive regulation of feeding behavior (PMID 29614383, 34470562)
- [Dietary Sugars co-treated with Dietary Fats co-treated with Streptozocin] results in increased positive regulation of feeding behavior (PMID 36510688)
- Glyburide inhibits the reaction [[Dietary Sugars co-treated with Dietary Fats co-treated with Streptozocin] results in increased positive regulation of feeding behavior] (PMID 36510688)
- Plant Extracts inhibits the reaction [[Dietary Fats co-treated with Streptozocin] results in increased positive regulation of feeding behavior] (PMID 29614383)
- Dietary Fats affects positive regulation of glucose import, in Plasma (PMID 25849131)
- Dietary Fats promotes the reaction [Atorvastatin results in decreased positive regulation of glucose import], in Hepatocytes, Cells, Cultured (PMID 26616219)
- Dietary Fats results in decreased positive regulation of glucose import, in Muscle, Skeletal (PMID 22829583)
- SOD2 protein inhibits the reaction [Dietary Fats results in decreased positive regulation of glucose import], in Muscle, Skeletal (PMID 22829583)
- Dietary Fats results in decreased positive regulation of glutathione peroxidase activity, in Islets of Langerhans (PMID 25228148)
- Dietary Fats results in increased positive regulation of glutathione peroxidase activity, in Liver (PMID 30575243, 31022254)
- Dietary Fats results in increased positive regulation of glutathione peroxidase activity, in Kidney (PMID 30575243)
- [bisphenol A co-treated with Dietary Fats] results in increased positive regulation of high-density lipoprotein particle clearance, in Blood, Serum (PMID 35945320)
- Dietary Fats results in increased positive regulation of high-density lipoprotein particle clearance, in Blood, Serum (PMID 38216941)
- Fenofibrate inhibits the reaction [Dietary Fats results in increased positive regulation of high-density lipoprotein particle clearance], in Blood, Serum (PMID 38216941)
- hugan qingzhi inhibits the reaction [Dietary Fats results in increased positive regulation of high-density lipoprotein particle clearance], in Blood, Serum (PMID 38216941)
- [Dietary Fats co-treated with Sucrose] results in increased positive regulation of hydrogen peroxide biosynthetic process, in Adipose Tissue (PMID 30461321)
- gamma-sitosterol inhibits the reaction [[Dietary Fats co-treated with Sucrose] results in increased positive regulation of hydrogen peroxide biosynthetic process], in Adipose Tissue (PMID 30461321)
- Dietary Fats promotes the reaction [[bisphenol A co-treated with 1,2-Dimethylhydrazine] results in increased positive regulation of inflammatory response], in Liver (PMID 39788208)
- Dietary Fats promotes the reaction [Ceruletide results in increased positive regulation of inflammatory response], in Pancreas (PMID 26873426)
- Quercetin inhibits the reaction [Dietary Fats promotes the reaction [Ceruletide results in increased positive regulation of inflammatory response]], in Pancreas (PMID 26873426)
- [Dietary Fats co-treated with Sucrose] results in increased positive regulation of insulin secretion, in Serum (PMID 30461321)
- Dietary Fats results in increased positive regulation of insulin secretion, in Plasma (PMID 28946194)
- esculetin inhibits the reaction [Dietary Fats results in increased positive regulation of insulin secretion], in Plasma (PMID 28946194)
- gamma-sitosterol inhibits the reaction [[Dietary Fats co-treated with Sucrose] results in increased positive regulation of insulin secretion], in Serum (PMID 30461321)
- agomelatine inhibits the reaction [Dietary Fats results in increased positive regulation of JNK cascade], in Kidney (PMID 34081941)
- Dietary Fats results in increased positive regulation of JNK cascade, in Kidney (PMID 34081941)
- Vildagliptin inhibits the reaction [Dietary Fats results in increased positive regulation of JNK cascade], in Kidney (PMID 34081941)
- Dichlorodiphenyl Dichloroethylene promotes the reaction [Dietary Fats results in increased positive regulation of lipid storage], in Liver (PMID 31022254)
- Dietary Fats results in increased positive regulation of lipid storage, in Liver (PMID 24450870, 27171397, 31022254)
- [Dietary Fats results in increased susceptibility to Dichlorodiphenyl Dichloroethylene] which results in increased positive regulation of lipid storage, in Liver (PMID 31022254)
- Margarine inhibits the reaction [Dietary Fats results in increased positive regulation of lipid storage], in Subcutaneous Fat (PMID 24450870)
- cobaltiprotoporphyrin inhibits the reaction [Dietary Fats results in increased positive regulation of macrophage chemotaxis], in Kidney (PMID 22193921)
- Dietary Fats results in increased positive regulation of macrophage chemotaxis, in Kidney (PMID 22193921)
- stannous mesoporphyrin inhibits the reaction [cobaltiprotoporphyrin inhibits the reaction [Dietary Fats results in increased positive regulation of macrophage chemotaxis]], in Kidney (PMID 22193921)
- Dietary Fats results in increased positive regulation of macrophage proliferation, in Liver, Kupffer Cells (PMID 31022254)
- [Dietary Fats co-treated with Cholesterol] results in increased positive regulation of MAPK cascade, in Brain (PMID 30695686)
- Selenium inhibits the reaction [[Dietary Fats co-treated with Cholesterol] results in increased positive regulation of MAPK cascade], in Brain (PMID 30695686)
- Dietary Fats results in decreased positive regulation of mitochondrial electron transport, NADH to ubiquinone, in Islets of Langerhans, Mitochondria (PMID 25228148)
- Resveratrol inhibits the reaction [Dietary Fats results in decreased positive regulation of mitochondrial electron transport, NADH to ubiquinone], in Islets of Langerhans, Mitochondria (PMID 25228148)
- Atorvastatin promotes the reaction [Dietary Fats results in decreased positive regulation of multicellular organism growth] (PMID 26616219)
- Canrenoic Acid inhibits the reaction [[Diethylnitrosamine co-treated with Dietary Fats] results in increased positive regulation of multicellular organism growth], in Body Regions (PMID 30298849)
- Dietary Fats results in decreased positive regulation of multicellular organism growth (PMID 26616219)
- Dietary Fats results in increased positive regulation of multicellular organism growth (PMID 27171397)
- Dietary Fats results in increased positive regulation of multicellular organism growth, in Body Regions (PMID 28572628)
- [Diethylnitrosamine co-treated with Dietary Fats] results in increased positive regulation of multicellular organism growth, in Body Regions (PMID 30298849)
- [Olive Oil co-treated with Dietary Fats] results in increased positive regulation of multicellular organism growth (PMID 23038630)
- Dietary Fats results in increased positive regulation of myelination, in Brain (PMID 8858961)
- Plant Extracts inhibits the reaction [Dietary Fats results in increased positive regulation of NAD(P)H oxidase activity], in Liver (PMID 30643537)
- [Dietary Fats co-treated with Cholesterol] results in increased positive regulation of necrotic cell death, in Hippocampus, Pyramidal Cells (PMID 30695686)
